Pathway figure: Applied strategies to leverage DC immunopotency by interfering PD-1/PD-L signaling
Paper: Dendritic Cells and Programmed Death-1 Blockade: A Joint Venture to Combat Cancer. Maarten Versteven, et al. Front Immunol. 2018;9:394. PMC5863527, F2

Caption: Applied strategies to leverage DC immunopotency by interfering PD-1/PD-L signaling. DC and tumor cell PD-L1 and/or PD-L2 expression exerts direct inhibitory effects (−, red arrows) on CD8+ T cells and NK cells, while promoting (+, green arrows) regulatory T cell functions. Current strategies to increase the immunogenicity of DC vaccines by interfering the PD-1/PD-L signaling axis include combined systemic blockade by means of PD-L1-blocking moieties. Chemotherapy triggers different mechanisms that can promote DC vaccine efficacy, including the induction of immunogenic cell death favorable for DC activation. Exploiting the PD-1 pathway, platinum-based chemotherapeutics have been demonstrated to lower PD-L expression on DCs while increasing tumor cell PD-L expression, sensitizing the tumor for systemic blockade approaches. In situ engineering of DC vaccines by silencing PD-L with the small molecule dorsomorphin or RNAi constructs was demonstrated to successfully improve the immunopotency of DC vaccines. Abbreviations: DC, dendritic cell; ICD, immunogenic cell death; NK, natural killer cell; PD-1, programmed death-1; PD-L1, programmed cell death ligand 1; PD-L2, programmed cell death ligand 2; RNAi, RNA interference; sPD-1, soluble PD-1; sPD-L1, soluble PD-L1; Treg, regulatory T cell.
